Organism: Homo sapiens

Complexes listed under this subunit:
1. [this subunit] x2 [PDB; PDB:4x0r, PDB:5uot, PDB:4whj]

Subunit: MX2